A compound

## Properties
  Formula: C14H16O4
  Exact mass: 248.1049
  Mol weight: 248.27

## Classification
  Phytochemical compounds > Terpenoids > Carotenoids and apocarotenoids > Apocarotenoids

Name of this compound: Mycorradicin
KEGG compound C20426

## Cross-references
  CAS: 160162-46-9
  PubChem: 163312163
  ChEBI: 181403
  KNApSAcK: C00023156
